Triptorelin Pamoate
Homo sapiens, Comparative Toxicogenomics Database, MeSH D017329

Interactions in context:
- Triptorelin Pamoate inhibits the reaction [Sulpiride results in increased abundance of PRL protein] (PMID 2954994)
